A biochemical reaction

Equation:
UDP-glucose + beta-D-Glucosyl crocetin <=> UDP + Bis(beta-D-glucosyl) crocetin

Compounds:
* UDP (C00015, C9H14N2O12P2)
* UDP-glucose (C00029, C15H24N2O17P2)
* beta-D-Glucosyl crocetin (C19867, C26H34O9)
* Bis(beta-D-glucosyl) crocetin (C19868, C32H44O14)

Substrate-product pairs:
* UDP / UDP-glucose (RC00005)
* beta-D-Glucosyl crocetin / Bis(beta-D-glucosyl) crocetin (RC00523)

Pathways:
* Biosynthesis of various plant secondary metabolites (map00999)
* Metabolic pathways (map01100)
* Biosynthesis of secondary metabolites (map01110)

Modules:
* Crocin biosynthesis, crocetin => crocin (M00900)

The reaction described above: UDP-glucose:beta-D-glucosylcrocetin 8'-O-D-glucosyltransferase
KEGG reaction R09758

Enzymes:
* crocetin glucosyltransferase (EC 2.4.1.271)

Orthologs:
* crocetin glucosyltransferase (UGT75L6, UGTCs2, K21371)

Cross-references:
* RHEA: 31470
